MNXR113404: trimethylamine:[Co(I) corrinoid protein] Co-methyltransferase

Reaction: trimethylamine + H(+) + Co(I) corrinoid protein = Methyl-Co(III) corrinoid protein + dimethylamine
Mass and charge balanced.
Compounds:
- trimethylamine (MNXM1094294; chebi:58389), C3H10N, charge 1, SMILES C[NH+](C)C
- H(+) (MNXM1; mnx:PROTON), H, charge 1, SMILES [H+]
- Co(I) corrinoid protein (MNXM5691; keggC:C06021), C19CoN4*21, charge 0, SMILES [*]/C1=C2/N=C(/C([*])=C3\N=C(/C([*])=C4\N([Co])C([*])(C([*])([*])C4([*])[*])C4([*])N=C1C([*])([*])C4([*])[*])C([*])([*])C3([*])[*])C([*])([*])C2([*])[*]
- Methyl-Co(III) corrinoid protein (MNXM5822; keggC:C06020), C20H3CoN4*21, charge 1, SMILES [*]/C1=C2/N=C(/C([*])=C3\N=C(/C([*])=C4\N([Co+]C)C([*])(C([*])([*])C4([*])[*])C4([*])N=C1C([*])([*])C4([*])[*])C([*])([*])C3([*])[*])C([*])([*])C2([*])[*]
- dimethylamine (MNXM796; chebi:58040), C2H8N, charge 1, SMILES C[NH2+]C
EC numbers: 2.1.1.250 ([trimethylamine--corrinoid protein] Co-methyltransferase)

The same reaction in each source database:
- KEGG R10016 (trimethylamine:[Co(I) corrinoid protein] Co-methyltransferase): Trimethylamine + Co(I) corrinoid protein <=> Dimethylamine + Methyl-Co(III) corrinoid protein
- ModelSEED rxn39970 (trimethylamine:[Co(I) corrinoid protein] Co-methyltransferase): H+ + (CH3)3N + Corrinoid = (CH3)2NH + Methylcorrinoid
